Relations of Homo sapiens RNA5SP498 in Comparative Toxicogenomics Database, through Pathway Commons

RNA5SP498 is affected by herbicide [PMID 28711546].